retinoid X receptor alpha
KEGG ortholog K08524
Symbol: RXRA, NR2B1

[Pathways]
  PPAR signaling pathway (map03320)
  Efferocytosis (map04148)
  PI3K-Akt signaling pathway (map04151)
  Th17 cell differentiation (map04659)
  map04900 (map04900)
  Thyroid hormone signaling pathway (map04919)
  Adipocytokine signaling pathway (map04920)
  Parathyroid hormone synthesis, secretion and action (map04928)
  Non-alcoholic fatty liver disease (map04932)
  Bile secretion (map04976)
  Hepatitis C (map05160)
  Pathways in cancer (map05200)
  Transcriptional misregulation in cancer (map05202)
  Chemical carcinogenesis - receptor activation (map05207)
  Thyroid cancer (map05216)
  Small cell lung cancer (map05222)
  Non-small cell lung cancer (map05223)
  Gastric cancer (map05226)
  Lipid and atherosclerosis (map05417)

[Functional classification]
  KEGG Orthology (KO) > Brite Hierarchies > Protein families: genetic information processing > Transcription factors
  KEGG Orthology (KO) > Brite Hierarchies > Protein families: signaling and cellular processes > Nuclear receptors
  Transcription factors > Eukaryotic type > Zinc finger > Cys4 hepatocyte nuclear factor 4-like
  Nuclear receptors > 2. Hepatocyte nuclear factor 4 like > 2B. Retinoid X receptor (RXR)

[Genes in model organisms]
  Homo sapiens (human): RXRA
  Mus musculus (house mouse): Rxra
  Rattus norvegicus (rat): Rxra
  Danio rerio (zebrafish): rxrga, rxraa

[Cross-references]
  GO: 0004886

[References]
  Mangelsdorf DJ et al. Nuclear receptor that identifies a novel retinoic acid response pathway. Nature 345:224-9 (1990) PMID:2159111
  Lefebvre P et al. Retinoid X receptors: common heterodimerization partners with distinct functions. Trends Endocrinol Metab 21:676-83 (2010) doi:10.1016/j.tem.2010.06.009
